L-histidine biosynthesis in Bacillus cereus (strain Q1)

Class: Amino-acid biosynthesis

Sub-pathway: L-histidine from 5-phospho-alpha-D-ribose 1-diphosphate
Step 1 of 9: ATP phosphoribosyltransferase, gene hisG (BCQ_1478), UniProt B9IUZ5, EC 2.4.2.17
  1-(5-phospho-beta-D-ribosyl)-ATP + diphosphate = 5-phospho-alpha-D-ribose 1-diphosphate + ATP [RHEA:18473]
  Location: Cytoplasm
  Evidence for the pathway: by sequence model
Step 1 of 9: ATP phosphoribosyltransferase regulatory subunit, gene hisZ (BCQ_1477), UniProt B9IUZ4
  Location: Cytoplasm
  Function: Required for the first step of histidine biosynthesis. May allow the feedback regulation of ATP phosphoribosyltransferase activity by histidine.
  Evidence for the pathway: by sequence model
Step 2 of 9: Phosphoribosyl-ATP pyrophosphatase, gene hisE (BCQ_1485), UniProt B9IV02, EC 3.6.1.31
  1-(5-phospho-beta-D-ribosyl)-ATP + H2O = 1-(5-phospho-beta-D-ribosyl)-5'-AMP + diphosphate + H(+) [RHEA:22828]
  Location: Cytoplasm
  Evidence for the pathway: by sequence model
Step 3 of 9: Phosphoribosyl-AMP cyclohydrolase, gene hisI (BCQ_1484), UniProt B9IV01, EC 3.5.4.19
  1-(5-phospho-beta-D-ribosyl)-5'-AMP + H2O = 1-(5-phospho-beta-D-ribosyl)-5-[(5-phospho-beta-D-ribosylamino)methylideneamino]imidazole-4-carboxamide [RHEA:20049]
  Cofactors: Mg(2+), Zn(2+)
  Location: Cytoplasm
  Evidence for the pathway: by sequence model
Step 4 of 9: 1-(5-phosphoribosyl)-5-[(5-phosphoribosylamino)methylideneamino] imidazole-4-carboxamide isomerase, gene hisA (BCQ_1482), UniProt B9IUZ9, EC 5.3.1.16
  1-(5-phospho-beta-D-ribosyl)-5-[(5-phospho-beta-D-ribosylamino)methylideneamino]imidazole-4-carboxamide = 5-[(5-phospho-1-deoxy-D-ribulos-1-ylimino)methylamino]-1-(5-phospho-beta-D-ribosyl)imidazole-4-carboxamide [RHEA:15469]
  Location: Cytoplasm
  Evidence for the pathway: by sequence model
Step 5 of 9: Imidazole glycerol phosphate synthase subunit HisF, gene hisF (BCQ_1483), UniProt B9IV00, EC 4.3.2.10
  5-[(5-phospho-1-deoxy-D-ribulos-1-ylimino)methylamino]-1-(5-phospho-beta-D-ribosyl)imidazole-4-carboxamide + L-glutamine = D-erythro-1-(imidazol-4-yl)glycerol 3-phosphate + 5-amino-1-(5-phospho-beta-D-ribosyl)imidazole-4-carboxamide + L-glutamate + H(+) [RHEA:24793]
  Location: Cytoplasm
  Function: IGPS catalyzes the conversion of PRFAR and glutamine to IGP, AICAR and glutamate. The HisF subunit catalyzes the cyclization activity that produces IGP and AICAR from PRFAR using the ammonia provided by the HisH subunit.
  Evidence for the pathway: by sequence model
Step 5 of 9: Imidazole glycerol phosphate synthase subunit HisH, gene hisH (BCQ_1481), UniProt B9IUZ8, EC 4.3.2.10, 3.5.1.2
  5-[(5-phospho-1-deoxy-D-ribulos-1-ylimino)methylamino]-1-(5-phospho-beta-D-ribosyl)imidazole-4-carboxamide + L-glutamine = D-erythro-1-(imidazol-4-yl)glycerol 3-phosphate + 5-amino-1-(5-phospho-beta-D-ribosyl)imidazole-4-carboxamide + L-glutamate + H(+) [RHEA:24793]
  L-glutamine + H2O = L-glutamate + NH4(+) [RHEA:15889]
  Location: Cytoplasm
  Function: IGPS catalyzes the conversion of PRFAR and glutamine to IGP, AICAR and glutamate. The HisH subunit catalyzes the hydrolysis of glutamine to glutamate and ammonia as part of the synthesis of IGP and AICAR. The resulting ammonia molecule is channeled to the active site of HisF.
  Evidence for the pathway: by sequence model
Step 6 of 9: Imidazoleglycerol-phosphate dehydratase, gene hisB (BCQ_1480), UniProt B9IUZ7, EC 4.2.1.19
  D-erythro-1-(imidazol-4-yl)glycerol 3-phosphate = 3-(imidazol-4-yl)-2-oxopropyl phosphate + H2O [RHEA:11040]
  Location: Cytoplasm
  Evidence for the pathway: by sequence model
